DPYSL5 (dihydropyrimidinase like 5)
Homo sapiens, PhosphoSitePlus regulatory sites

UniProt: Q9BPU6

Modified sites with a known effect (1):
- T516 phosphorylation: TPLADTPtRPVTRHG | function: molecular association, regulation | process: cell growth, inhibited | protein binding: TUBA1A (induced) | PMID 25040932
